MNXR199520: orsellinate-depside hydrolase

Reaction: 3 H(+) (MNXM1) + 3 orsellinate (MNXM2411) = Gyrophoric acid (MNXM747505) + 2 H2O (WATER)
Mass and charge balanced.
Compounds:
- H(+) (MNXM1; mnx:PROTON), H, charge 1, SMILES [H+]
- orsellinate (MNXM2411; chebi:16162), C8H7O4, charge -1, SMILES CC1=CC(O)=CC(O)=C1C(=O)[O-]
- Gyrophoric acid (MNXM747505; chebi:144159), C24H20O10, charge 0, SMILES CC1=CC(OC(=O)C2=C(O)C=C(OC(=O)C3=C(O)C=C(O)C=C3C)C=C2C)=CC(O)=C1C(=O)O
- H2O (WATER; mnx:WATER), H2O, charge 0, SMILES [H]O[H]
EC numbers: 3.1.1.40 (orsellinate-depside hydrolase)

The same reaction in each source database:
- MetaCyc RXN-22769: gyrophorate + 2 H2O => 3 orsellinate + 2 H+
